MntR regulon
Staphylococcus aureus subsp. aureus N315, RegPrecise 3

Biological process: Manganese homeostasis
Effector: Manganese ion, (Mn2+)
Regulator family: DtxR
Regulator locus tag: SA0590
Regulog: MntR - Staphylococcaceae
Regulator type: Transcription factor
Regulation mode: repressor
Size: 4 genes in 2 operons
Method: comparative genomics reconstruction; positions are relative to the first gene's start codon

Regulated operons:
Operon mntH
  Site: AATTTAGGTTGACCTAAACA at -67 (score 6.3)
  mntH (SA0956): Mn2+/Fe2+ transporter, NRAMP family
Operon mntA-mntB-mntC
  Site: TAATTAGGTTAGCCTAAACT at -42 (score 6.1)
  mntA (SA0589): manganese ABC transport system ATPase component MntA
  mntB (SA0588): manganese ABC transport system membrane protein MntB
  mntC (SA0587): manganese ABC transport system substrate-binding protein MntC
